MNXR104189: Galactose/N-acetylglucosamine 6-O-sulfotransferase, Golgi apparatus

Reaction: adenosine 3',5'-bisphosphate (MNXM1103458) + Keratan sulfate I (MNXM1104651) = 3'-phosphoadenylyl sulfate (MNXM1104555) + Keratan sulfate I biosynthesis, precursor 36 (MNXM11974)
Not balanced or not checked.
Compounds:
- adenosine 3',5'-bisphosphate (MNXM1103458; chebi:58343), C10H11N5O10P2, charge -4, SMILES NC1=NC=NC2=C1N=CN2[C@@H]1O[C@H](COP(=O)([O-])[O-])[C@@H](OP(=O)([O-])[O-])[C@H]1O
- Keratan sulfate I (MNXM1104651; biggM:ksi), C28H48N2O32S4, charge 0, SMILES CC(O)=N[C@H]1[C@H](O[C@@H]2[C@@H](O)[C@H](O)O[C@H](COS(=O)(=O)O)[C@@H]2O)O[C@H](COS(=O)(=O)O)[C@@H](O[C@@H]2O[C@H](COS(=O)(=O)O)[C@H](O)[C@H](O[C@@H]3O[C@H](COS(=O)(=O)O)C[C@H](O)[C@H]3N=C(C)O)[C@H]2O)[C@@H]1O
- 3'-phosphoadenylyl sulfate (MNXM1104555; chebi:58339), C10H11N5O13P2S, charge -4, SMILES NC1=NC=NC2=C1N=CN2[C@@H]1O[C@H](COP(=O)([O-])OS(=O)(=O)[O-])[C@@H](OP(=O)([O-])[O-])[C@H]1O
- Keratan sulfate I biosynthesis, precursor 36 (MNXM11974; biggM:ksi_pre36)

The same reaction in each source database:
- BiGG S6T15g (Galactose/N-acetylglucosamine 6-O-sulfotransferase, Golgi apparatus): H+ + Keratan sulfate I + Adenosine 3',5'-bisphosphate = Keratan sulfate I biosynthesis, precursor 36 + 3'-Phosphoadenylyl sulfate
